Reaction: L-Glutamine_biomass (MNXM527759) + a tRNAGln (MNXM71) = Gln-tRNA(Gln) (MNXM741207)
Not balanced or not checked.
Compounds:
- L-Glutamine_biomass (MNXM527759; seedM:cpd29805)
- a tRNAGln (MNXM71; metacycM:GLN-tRNAs), C28H34N11O21P3*, charge -3, SMILES [*]OP(=O)([O-])OC[C@H]1O[C@@H](N2C=CC(N)=NC2=O)[C@H](O)[C@@H]1OP(=O)([O-])OC[C@H]1O[C@@H](N2C=CC(N)=NC2=O)[C@H](O)[C@@H]1OP(=O)([O-])OC[C@H]1O[C@@H](N2C=NC3=C(N)N=CN=C32)[C@H](O)[C@@H]1O
- Gln-tRNA(Gln) (MNXM741207; seedM:cpd12060)

The same reaction in each source database:
- ModelSEED: Gln-tRNA(Gln) = tRNA(Gln) + L-Glutamine_biomass

Names: R_Bc17

Source identifiers: ModelSEED rxn31124
MetaNetX MNXR179664
